# Atractylenolide I
KEGG compound C17885

Properties
- Formula: C15H18O2
- Exact mass: 230.1307
- Mol weight: 230.30

Cross-references
- PubChem: 163311880
- ChEBI: 747480
- KNApSAcK: C00012889
